Reaction: NADH + a 2-oxocarboxylate = a (2S)-2-hydroxycarboxylate + NAD(+)
Not balanced or not checked.
Compounds:
- NADH (MNXM10; chebi:57945), C21H27N7O14P2, charge -2, SMILES NC(=O)C1=CN([C@@H]2O[C@H](COP(=O)([O-])OP(=O)([O-])OC[C@H]3O[C@@H](N4C=NC5=C4N=CN=C5N)[C@H](O)[C@@H]3O)[C@@H](O)[C@H]2O)C=CC1
- a 2-oxocarboxylate (MNXM730322; chebi:35179), C2O3*, charge -1, SMILES [*]C(=O)C(=O)[O-]
- a (2S)-2-hydroxycarboxylate (MNXM732790; chebi:58123), C2H2O3*, charge -1, SMILES [*][C@H](O)C(=O)[O-]
- NAD(+) (MNXM8; chebi:57540), C21H26N7O14P2, charge -1, SMILES NC(=O)C1=CC=C[N+]([C@@H]2O[C@H](COP(=O)([O-])OP(=O)([O-])OC[C@H]3O[C@@H](N4C=NC5=C4N=CN=C5N)[C@H](O)[C@@H]3O)[C@@H](O)[C@H]2O)=C1

The same reaction in each source database:
- Rhea: a (2S)-2-hydroxycarboxylate + NAD(+) = a 2-oxocarboxylate + NADH + H(+)

Names: L-2-hydroxycarboxylate dehydrogenase (NAD(+)); L-2-hydroxycarboxylate dehydrogenase [NAD(P)(+)]
EC numbers: 1.1.1.337 (L-2-hydroxycarboxylate dehydrogenase (NAD(+))); 1.1.1.375 (L-2-hydroxycarboxylate dehydrogenase [NAD(P)(+)])
Source identifiers: Rhea 34555
MetaNetX MNXR166976
